MNXR121068: reaction in the MetaNetX namespace

Reaction: (25S)-26-oxocholesterol (MNXM163948) + 2 a reduced ferredoxin [iron-sulfur] cluster (MNXM169) + H(+) (MNXM1) + O2 (MNXM735438) = 2 an oxidized ferredoxin [iron-sulfur] cluster (MNXM178) + (25S)-3beta-hydroxy-5-cholestenoate (MNXM725962) + H2O (WATER)
Mass and charge balanced.

The same reaction in each source database:
- MetaCyc RXN-17654: (25S)-26-oxocholesterol + 2 a reduced ferredoxin [iron-sulfur] cluster + dioxygen + H+ => (25S)-3beta-hydroxycholest-5-en-26-oate + 2 an oxidized ferredoxin [iron-sulfur] cluster + H2O
